Reaction: NADH + 2-Dehydro-L-gulonate = D-gluconate + NAD(+)
Not balanced or not checked.

The same reaction in each source database:
- BiGG: D-Gluconate + Nicotinamide adenine dinucleotide = 2-Dehydro-L-gulonate + H+ + Nicotinamide adenine dinucleotide - reduced

Names: 2-Dehydro-L-gulonate reductase to gluconate (NADH)

Source identifiers: BiGG 2DGULRGx
MetaNetX MNXR94785
